Fatty Acids, Unsaturated
Rattus norvegicus, Comparative Toxicogenomics Database, MeSH D005231

Fatty Acids, Unsaturated deficiency results in increased expression of mRNA:
- Il6, Tnf (PMID 21161262)
- Drd2 (PMID 11916751)

Fatty Acids, Unsaturated results in decreased activity of protein:
- Acmsd (PMID 18320257)
- Cat (PMID 15381826)

Fatty Acids, Unsaturated deficiency results in decreased expression of mRNA:
- Drd2, Slc18a2 (PMID 11916751)

Fatty Acids, Unsaturated affects the localization of protein:
- Mlx, Mlxipl (PMID 16644726)

Fatty Acids, Unsaturated results in decreased expression of mRNA:
- Acmsd (PMID 18320257)

Fatty Acids, Unsaturated affects the expression of mRNA:
- Pklr (PMID 16644726)

Fatty Acids, Unsaturated deficiency results in increased expression of protein:
- Th (PMID 11916751)

Interactions in context:
- [Fatty Acids, Unsaturated co-treated with Ethanol] results in decreased activity of CAT protein (PMID 15381826)
- ferulic acid inhibits the reaction [[Fatty Acids, Unsaturated co-treated with Ethanol] results in decreased activity of CAT protein] (PMID 15381826)
- ferulic acid inhibits the reaction [Fatty Acids, Unsaturated results in decreased activity of CAT protein] (PMID 15381826)
- ELOVL2 protein results in increased metabolism of Fatty Acids, Unsaturated (PMID 16790840)
- ELOVL5 protein results in increased metabolism of Fatty Acids, Unsaturated (PMID 16790840)
- [Paliperidone Palmitate results in increased expression of FADS2 mRNA] which results in increased abundance of Fatty Acids, Unsaturated (PMID 21458237)
- [Risperidone results in increased expression of FADS2 mRNA] which results in increased abundance of Fatty Acids, Unsaturated (PMID 21458237)
- [Fatty Acids, Unsaturated co-treated with Prednisone] results in increased expression of GCG mRNA (PMID 14705828)
- Fatty Acids, Unsaturated inhibits the reaction [HNF4A protein binds to PKLR promoter] (PMID 16644726)
- Fatty Acids, Unsaturated deficiency promotes the reaction [Scopolamine results in increased expression of IFNG mRNA] (PMID 21161262)
- Fatty Acids, Unsaturated deficiency promotes the reaction [Scopolamine results in increased expression of IL1B mRNA] (PMID 21161262)
- Fatty Acids, Unsaturated deficiency promotes the reaction [Scopolamine results in increased expression of IL6 mRNA] (PMID 21161262)
- Scopolamine promotes the reaction [Fatty Acids, Unsaturated deficiency results in increased expression of IL6 mRNA] (PMID 21161262)
- MLX protein inhibits the reaction [Fatty Acids, Unsaturated results in decreased expression of PKLR mRNA] (PMID 16644726)
- Fatty Acids, Unsaturated inhibits the reaction [Glucose results in increased expression of PKLR mRNA] (PMID 16644726)
- [pirinixic acid results in increased activity of PPARA protein] which affects the abundance of Fatty Acids, Unsaturated (PMID 19617640)

Effects on cell and tissue processes:
- [Fat Substitutes results in decreased fatty acid homeostasis] which results in decreased abundance of Fatty Acids, Unsaturated, in Corpus Striatum (PMID 33359558)
- geraniol inhibits the reaction [[Hydrogen Peroxide results in decreased fatty acid homeostasis] which results in decreased abundance of Fatty Acids, Unsaturated], in Liver (PMID 28163957)
- geraniol inhibits the reaction [[Hydrogen Peroxide results in decreased fatty acid homeostasis] which results in decreased abundance of Fatty Acids, Unsaturated], in Serum (PMID 28163957)
- [Hydrogen Peroxide results in decreased fatty acid homeostasis] which results in decreased abundance of Fatty Acids, Unsaturated, in Liver (PMID 28163957)
- [Hydrogen Peroxide results in decreased fatty acid homeostasis] which results in decreased abundance of Fatty Acids, Unsaturated, in Serum (PMID 28163957)
- [Carticaine affects fatty acid metabolic process] which results in increased abundance of Fatty Acids, Unsaturated, in Schwann Cells, Cell Line, Transformed (PMID 39580065)
- [Saccharin affects lipid metabolic process] which results in decreased abundance of Fatty Acids, Unsaturated, in Feces (PMID 35588986)
- [Saccharin affects lipid metabolic process] which results in increased abundance of Fatty Acids, Unsaturated, in Feces (PMID 35588986)
